(3R)-hydroxy-(7Z,10Z,13Z,16Z)-docosatetraenoyl-CoA = (2E,7Z,10Z,13Z,16Z)-docosapentaenoyl-CoA + H2O
Rhea reaction RHEA:39327

Left side:
- (3R)-hydroxy-(7Z,10Z,13Z,16Z)-docosatetraenoyl-CoA [(3R,7Z,10Z,13Z,16Z)-3-hydroxydocosatetraenoyl-CoA(4−)]: CHEBI:76415; formula C43H66N7O18P3S, charge -4; SMILES CCCCC/C=C\C/C=C\C/C=C\C/C=C\CCC[C@@H](O)CC(=O)SCCNC(=O)CCNC(=O)[C@H](O)C(C)(C)COP(=O)([O-])OP(=O)([O-])OC[C@H]1O[C@@H](n2cnc3c(N)ncnc32)[C@H](O)[C@@H]1OP(=O)([O-])[O-]
Right side:
- (2E,7Z,10Z,13Z,16Z)-docosapentaenoyl-CoA [(2E,7Z,10Z,13Z,16Z)-docosapentaenoyl-CoA(4−)]: CHEBI:76416; formula C43H64N7O17P3S, charge -4; SMILES CCCCC/C=C\C/C=C\C/C=C\C/C=C\CCC/C=C/C(=O)SCCNC(=O)CCNC(=O)[C@H](O)C(C)(C)COP(=O)([O-])OP(=O)([O-])OC[C@H]1O[C@@H](n2cnc3c(N)ncnc32)[C@H](O)[C@@H]1OP(=O)([O-])[O-]
- H2O [water]: CHEBI:15377; formula H2O, charge 0; SMILES O
Reaction SMILES (left to right): CCCCC/C=C\C/C=C\C/C=C\C/C=C\CCC[C@@H](O)CC(=O)SCCNC(=O)CCNC(=O)[C@H](O)C(C)(C)COP(=O)([O-])OP(=O)([O-])OC[C@H]1O[C@@H](N2C=NC3=C2N=CN=C3N)[C@H](O)[C@@H]1OP(=O)([O-])[O-]>>CCCCC/C=C\C/C=C\C/C=C\C/C=C\CCC/C=C/C(=O)SCCNC(=O)CCNC(=O)[C@H](O)C(C)(C)COP(=O)([O-])OP(=O)([O-])OC[C@H]1O[C@@H](N2C=NC3=C2N=CN=C3N)[C@H](O)[C@@H]1OP(=O)([O-])[O-].[H]O[H]
Status: approved, chemically balanced.
Gene Ontology function: GO:0080023 (2E)-enoyl-CoA hydratase activity
Specific form of: a long-chain (3R)-hydroxyacyl-CoA = a long-chain (2E)-enoyl-CoA + H2O (RHEA:78931)

Enzymes curated in Swiss-Prot (3 proteins, 3 organisms):
- Homo sapiens (Human): HSD17B4, Peroxisomal multifunctional enzyme type 2 (P51659; physiological direction right-to-left; curator inference; PMID:11734571, PMID:15060085)
- Mus musculus (Mouse): Hsd17b4, Peroxisomal multifunctional enzyme type 2 (P51660; physiological direction right-to-left; by similarity)
- Rattus norvegicus (Rat): Hsd17b4, Peroxisomal multifunctional enzyme type 2 (P97852; physiological direction right-to-left; by similarity)

Literature: PMID:18554506
